# PTPN1 (protein tyrosine phosphatase non-receptor type 1)

Organism: Homo sapiens
Source: DEPOD

Protein substrates and sites (46):
- ACTN1 (actinin alpha 1): Tyr-12 QQTNDyMQPEE (in vitro and in vivo); PMID 16291744
- ALK (ALK receptor tyrosine kinase): (in vitro); PMID 23499906
- ARHGAP12 (Rho GTPase activating protein 12): (in vitro); PMID 18515860
- BCAR1 (BCAR1 scaffold protein, Cas family member): (in vivo); PMID 8940134, 9418872
- CAV1 (caveolin 1): Tyr-14 SEGHLyTVPIR (in vitro and in vivo); PMID 16388599
- CRK (CRK proto-oncogene, adaptor protein): (in vitro and in vivo); PMID 12799422
- CTNNB1 (catenin beta 1): (in vivo); PMID 9786960
- CTNND1 (catenin delta 1): (in vitro); PMID 18515860
- CTTN (cortactin): Tyr-446 EPEPVySMEAA (in vivo); PMID 18387954
- DOK1 (docking protein 1): (in vivo); PMID 14766979
- EGFR (epidermal growth factor receptor): Tyr-1016 VDADEyLIPQQ (in vitro and in vivo); PMID 9050838, 10889023, 7540771, 8621392, 12424235, 9355745, 21123182
- EPHA3 (EPH receptor A3): Tyr-779 DPEAAyTTRGG (in vitro and in vivo); PMID 21135139
- EPOR (erythropoietin receptor): (in vitro and in vivo); PMID 14527337
- ESR1 (estrogen receptor 1): Tyr-537 NVVPLyDLLLE (in vitro); PMID 7539106
- GAB1 (GRB2 associated binding protein 1): (in vitro and in vivo); PMID 21123182
- GHR (growth hormone receptor): Tyr-332, Tyr-487 AIHDSyKPEFH, SNIDFyAQVSD (in vitro and in vivo); PMID 12907755
- GSK3B (glycogen synthase kinase 3 beta): (in vitro); PMID 7514173
- IGF1R (insulin like growth factor 1 receptor): Tyr-1161, Tyr-1165 MTRDIyETDYY, IYETDyYRKGG (in vitro and in vivo); PMID 8702689, 23814047
- INPPL1 (inositol polyphosphate phosphatase like 1): (in vitro); PMID 18515860
- INSR (insulin receptor): Tyr-999, Tyr-1185, Tyr-1189, Tyr-1190 SSNPEyLSASD, MTRDIyETDYY, IYETDyYRKGG, YETDYyRKGGK (in vitro and in vivo); PMID 12634852, 16582879, 16271887, 17159996, 15588987, 17481567, 8826975, 14722096, 12237455, 11579209, 8999839, 11163213
- IRS1 (insulin receptor substrate 1): (in vitro and in vivo); PMID 11579209, 10660596
- JAK2 (Janus kinase 2): Tyr-1007, Tyr-1008 PQDKEyYKVKE, QDKEYyKVKEP (in vitro and in vivo); PMID 11970898, 15821101, 11694501
- LAT (linker for activation of T cells): (in vitro and in vivo); PMID 12857726
- LPP (LIM domain containing preferred translocation partner in lipoma): (in vitro); PMID 18515860
- MET (MET proto-oncogene, receptor tyrosine kinase): Tyr-1234, Tyr-1235 MYDKEyYSVHN, YDKEYySVHNK (in vivo); PMID 18819921
- NFKBIA (NFKB inhibitor alpha): Tyr-42 MKDEEyEQMVK (in vitro); PMID 8940099
- NSF (N-ethylmaleimide sensitive factor, vesicle fusing ATPase): (in vitro); PMID 19208619
- PAG1 (phosphoprotein membrane anchor with glycosphingolipid microdomains 1): Tyr-317 EISAMySSVNK (in vitro); PMID 25897081
- PDGFRB (platelet derived growth factor receptor beta): Tyr-740, Tyr-751, Tyr-771, Tyr-1009, Tyr-1021 ESDGGyMDMSK, DESVDyVPMLD, IESSNyMAPYD, TSSVLyTAVQP, EGDNDyIIPLP (in vitro and in vivo); PMID 7545675, 9355745, 7693671
- PLCG1 (phospholipase C gamma 1): (in vitro and in vivo); PMID 21123182
- PTK2 (protein tyrosine kinase 2): Tyr-397 SETDDyAEIID (in vivo); PMID 16291744, 9418872
- PTK6 (protein tyrosine kinase 6): Tyr-342 IKEDVyLSHDH (in vitro); PMID 25897081, 29142193
- PTPN1 (protein tyrosine phosphatase non-receptor type 1): Tyr-66, Tyr-152, Tyr-153 QEDNDyINASL, EDIKSyYTVRQ, DIKSYyTVRQL (in vitro and in vivo); PMID 11506178
- PTPN11 (protein tyrosine phosphatase non-receptor type 11): (in vitro and in vivo); PMID 21123182
- PTPN6 (protein tyrosine phosphatase non-receptor type 6): (in vitro and in vivo); PMID 21123182
- RAF1 (Raf-1 proto-oncogene, serine/threonine kinase): (in vitro); PMID 7604263
- RASA1 (RAS p21 protein activator 1): (in vitro); PMID 18515860
- SRC (SRC proto-oncogene, non-receptor tyrosine kinase): Tyr-419, Tyr-530 IEDNEyTARQG, STEPQyQPGEN (in vitro and in vivo); PMID 11007774, 16115959, 15866871, 17974954
- STAM2 (signal transducing adaptor molecule 2): Tyr-291 EPEPVyIDEDK (in vitro and in vivo); PMID 20504764
- STAT3 (signal transducer and activator of transcription 3): Tyr-705 GSAAPyLKTKF (in vitro and in vivo); PMID 11970898, 15821101
- STAT5A (signal transducer and activator of transcription 5A): Tyr-694 KAVDGyVKPQI (in vitro and in vivo); PMID 10993888
- STAT5B (signal transducer and activator of transcription 5B): Tyr-699 KAADGyVKPQI (in vitro and in vivo); PMID 10993888
- STAT6 (signal transducer and activator of transcription 6): (in vitro and in vivo); PMID 18716132
- TJP1 (tight junction protein 1): (in vitro); PMID 18515860
- TRPV6 (transient receptor potential cation channel subfamily V member 6): Tyr-161, Tyr-162 PHNLIyYGEHP, HNLIYyGEHPL (in vitro and in vivo); PMID 17197020, 15894168
- TYK2 (tyrosine kinase 2): (in vitro and in vivo); PMID 11694501
